A compound

Properties:
Formula: C36H62O31
Exact mass: 990.3275
Mol weight: 990.86

Name of this compound: alpha-Galactosyl-(1-6)-alpha-galactosyl-(1-6)-alpha-galactosyl-(1-6)-alpha-galactosyl-(1-6)-alpha-glucosyl-(1-2)-beta-fructose
KEGG compound C08238
Also called: Ajugose

Cross-references:
CAS: 512-72-1
PubChem: 10437
KNApSAcK: C00001133
NIKKAJI: J83.329K
